STK40 (serine/threonine kinase 40)
Signalling relations curated in SPIKE. Organism: Homo sapiens.

Interacts with: POLA2 (IP) [PMID 16169070]; COPS6 (IP) [PMID 16169070]